chorismate pyruvatemutase
KEGG reaction R01715

Equation
Chorismate <=> Prephenate

Compounds
Chorismate (C00251, C10H10O6)
Prephenate (C00254, C10H10O6)

Substrate-product pairs
Chorismate / Prephenate (RC03116)

Pathways
Phenylalanine, tyrosine and tryptophan biosynthesis (map00400)
Metabolic pathways (map01100)
Biosynthesis of secondary metabolites (map01110)
Biosynthesis of amino acids (map01230)

Modules
Phenylalanine biosynthesis, chorismate => phenylpyruvate => phenylalanine (M00024)
Tyrosine biosynthesis, chorismate => HPP => tyrosine (M00025)
Tyrosine biosynthesis, chorismate => arogenate => tyrosine (M00040)
Phenylalanine biosynthesis, chorismate => arogenate => phenylalanine (M00910)

Enzymes
chorismate mutase (EC 5.4.99.5)

Orthologs
chorismate mutase (K01850): budding yeast ARO7; Arabidopsis CM3, CM1, CM2
chorismate mutase (tyrA1, K04092)
chorismate mutase (pheA1, K04093)
chorismate mutase (AROA1, aroA, K04516)
chorismate mutase (aroH, K06208)
chorismate mutase (pheB, K06209)
3-deoxy-7-phosphoheptulonate synthase / chorismate mutase (aroG, aroA, K13853)
chorismate mutase / prephenate dehydratase (pheA, K14170): E. coli pheA
chorismate mutase / prephenate dehydrogenase (tyrA, K14187): E. coli tyrA

Cross-references
RHEA: 13900
